HTCS_Ara-2 - Bacteroidaceae
Bacteroidaceae, RegPrecise 3

Biological process: Arabinan utilization
Effector: Pectic galactan
Regulator family: [Other]
Regulator type: Transcription factor
Regulation mode: activator (repressor)
Genomes: Bacteroides thetaiotaomicron VPI-5482 (6 genes); Bacteroides ovatus ATCC 8483 (5 genes); Bacteroides vulgatus ATCC 8482 (5 genes); Bacteroides dorei DSM 17855 (5 genes); Bacteroides plebeius DSM 17135 (6 genes); Bacteroides cellulosilyticus DSM 14838 (6 genes)
Most common sites: TGCAAGATTT-(12)-TGCAAGATTT, TGAATGATTC-(11)-TGAATGATTT, TGCAAGATTT-(11)-TGGTCGTTTT, TGAATCATTT-(12)-TACAAGATTT, TGAACGATTT-(12)-TAAAATATTT, TGTATGTTTT-(11)-TGTGTGATTT

Regulated gene orthologs, most conserved first:
- abnX (Putabtive arabinosidase, GH30 family): 5 of 6 genomes (BT3043, BACOVA_02661, BVU_0844, BACDOR_04895, BACCELL_01910)
- BVU_0840 (Conserved hypothetical protein, presumably involved in arabinogalactan utilization): 4 of 6 genomes (BVU_0840, BACDOR_04891, BACPLE_00181, BACCELL_01905)
- susC_Ara-6 (TonB-dependent outer membrane transporter of arabinan oligosaccharides): 4 of 6 genomes (BVU_0841, BACDOR_04892, BACPLE_00180, BACCELL_01906)
- BVU_0843 (Predicted endo-beta-1,6-galactanase): 4 of 6 genomes (BVU_0843, BACDOR_04894, BACPLE_00178, BACCELL_01908)
- HTCS_Ara-2 (Arabinan utilization hybrid two-component system, HTH AraC family): 3 of 6 genomes (BT3049, BACOVA_02667, BACPLE_00182)
- bgaL (Beta-galactosidase): 2 of 6 genomes (BACPLE_00177, BACCELL_01909)
- sbp_Ara-4 (Six-beta-propeller protein, cell surface exposed, putatively involved in arabinan binding): 1 of 6 genomes (BT3047)
- susC_Ara-4 (TonB-dependent outer membrane transporter of arabinan oligosaccharides): 1 of 6 genomes (BT3046)
- susD_Ara-4 (Outer membrane polysaccharide binding protein for arabinan oligosaccharides): 1 of 6 genomes (BT3045)
- BT3044 (Hypothetical protein, presumably involved in arabinan utilization): 1 of 6 genomes (BT3044)
- susC_Ara-5 (TonB-dependent outer membrane transporter of arabinan oligosaccharideshypothetical protein): 1 of 6 genomes (BACOVA_02665)
- susD_Ara-5 (Outer membrane polysaccharide binding protein for arabinan oligosaccharides): 1 of 6 genomes (BACOVA_02664)
- BACOVA_02663 (Hypothetical protein, presumably involved in arabinan utilization): 1 of 6 genomes (BACOVA_02663)
